MNXR130695: D-amino-acid oxidase

Reaction: D-tryptophan (MNXM1373) + O2 (MNXM735438) + H2O (WATER) = indole-3-pyruvate (MNXM315) + NH4(+) (MNXM729302) + H2O2 (MNXM732620)
Mass and charge balanced.
Compounds:
- D-tryptophan (MNXM1373; chebi:57719), C11H12N2O2, charge 0, SMILES [NH3+][C@H](CC1=CNC2=C1C=CC=C2)C(=O)[O-]
- O2 (MNXM735438; chebi:15379), O2, charge 0, SMILES O=O
- H2O (WATER; mnx:WATER), H2O, charge 0, SMILES [H]O[H]
- indole-3-pyruvate (MNXM315; chebi:17640), C11H8NO3, charge -1, SMILES O=C([O-])C(=O)CC1=CNC2=C1C=CC=C2
- NH4(+) (MNXM729302; chebi:28938), H4N, charge 1, SMILES [H][N+]([H])([H])[H]
- H2O2 (MNXM732620; chebi:16240), H2O2, charge 0, SMILES [H]OO[H]
EC numbers: 1.4.3.3 (D-amino-acid oxidase)

The same reaction in each source database:
- Rhea 78247: D-tryptophan + O2 + H2O = indole-3-pyruvate + H2O2 + NH4(+)
- SABIO-RK 11667: H2O + O2 + D-Tryptophan = NH3 + H2O2 + Indolepyruvate
